MORC1 (Homo sapiens): relations recorded in Comparative Toxicogenomics Database
This database curates links between chemicals and genes. Its gene-to-gene pairs are inferred by rule, often only because both genes are linked to the same chemical, so the cited papers may not show a direct effect.

MORC1 is affected by CGP 52608 [PMID 28238834]; S-(1,2-dichlorovinyl)-L-cysteine [PMID 35811015]; aflatoxin B1 [PMID 27153756, 30157460]; benzo[a]pyrene [PMID 27901495]; bis(2-ethylhexyl) phthalate [PMID 31163220]; bisphenol A [PMID 31601247]; cadmium atom [PMID 35301059]; fulvestrant [PMID 31601247]; lipopolysaccharide [PMID 35811015]; valproic acid [PMID 29154799].
MORC1 is in a complex with RORA.